Automatic matches of the figure's words to Homo sapiens gene names (unchecked): SMAD2, SMAD3, SMAD4, IRS2, IRS1, AKT1, AKT2, MDM2, FOXM1, CCND2, CCND1, PDX1, E2F1
Automatic matches of the figure's words to Mus musculus gene names (unchecked): Myc, Smad2, Smad3, Smad4, Irs2, Irs1, Akt1, Akt2, Mdm2, Foxm1, Ccnd2, Ccnd1, Pdx1, E2f1

Caption: Regulation of G1/S transition by growth factor (insulin and IGF-I) signaling in β-cells. Knockout mice (black square) or transgenic mice (grey circle) for some genes involved in this signaling pathway have been described to develop diabetes (see details and references in part 2). IGF: insulin-like growth factor; IR: insulin receptor; IGF-IR insulin-like growth factor 1 receptor; IRS: insulin receptor substrate; Akt: v-akt murine thymoma viral oncogene homolog; MDM2: mouse double minute 2; TGF-β: transforming growth factor, beta; Smad: Small mothers against decapentaplegic homolog; GSK3: glycogen synthase kinase 3; FoxO-1: forkhead box O1; FoxM1: forkhead box M1; CDK4: cyclin-dependent kinase 4; Pdx1: pancreatic and duodenal homeobox 1; cmyc: cellular myelocytomatosis oncogene; pRb: retinoblastoma 1; E2F 1/2: E2F transcription factor 1/2;
Paper: Growth factor control of pancreatic islet regeneration and function. Anke Assmann, et al. Pediatr Diabetes. ;10(1):14-32. PMC2630373, F1
Pathway figure: Regulation of G1/S transition by growth factor (insulin and IGF-I) signaling in Beta-cells
